Pathway for synthesis and catabolism of dopamine and serotonin
Levodopa Response Reveals Sepiapterin Reductase Deficiency in a Female Heterozygote with Adrenoleukodystrophy. Ronald Thibert, et al. JIMD Rep. 2012;3:79-82. PMC3509860, F1

Pathway for synthesis and catabolism of dopamine and serotonin. Dopamine and serotonin are formed from tyrosine (Tyr) and tryptophan (Trp) respectively. The rate limiting enzymes are tyrosine hydroxylase (TH) and tryptophan hydroxylase (TPH) and these enzymes require the cofactor tetrahydrobiopterin (BH4). In brain, BH4 is synthesized from GTP in a three step pathway with the final step being catalyzed by sepiapterin reductase (SR). SR deficiency leads to conversion of 6-pyruvoyltetrahydropterin (6PTP) to sepiapterin which is in turn converted to 7,8-dihydrobiopterin (BH2) (dashed line). SR deficiency causes decreased levels of BH4, and consequently low levels of dopamine, serotonin and their metabolites homovanillic acid (HVA) and 5-hydroxyindoleacetic acid (HVA). GTP GTP cyclohydrolase; NH2TP dihydroneopterin triphosphate; PTPS 6-pyruvoyltetrahydropterin synthase; DHPR dihydropteridine reductase; 5-HTP 5-hydroxytryptophan; AADC aromatic l-amino acid decarboxylase; MAO monoamine oxidase; COMT catechol-O-methyltransferase
